Three enriched Ca2+-related pathways
Genome and population sequencing of a chromosome-level genome assembly of the Chinese tapertail anchovy (Coilia nasus) provides novel insights into migratory adaptation. Gangchun Xu, et al. Gigascience. 2020 Jan;9(1):giz157. PMC6939831, F4

Three enriched Ca2+-related pathways. The genes highlighted in red were positively selected for the migratory adaptation. Green lines and arrows indicate positive regulation, and red lines, negative regulation. Interestingly, 14 of the selected genes (highlighted in red) potentially participate in the 3 critical Ca2+-related pathways, including calcium signaling pathway, MAKP signaling pathway, and Wnt signaling pathway.

Candidate Homo sapiens genes, from OCR of the figure and alias matching: CAV1, FZD1, PDGFRB, RYR2, FLNB, GRB2, DAXX, ATP2A3, PPP2R1B, APC, SMAD3, SMAD4
